# SDC4
Organism: Homo sapiens

Complexes listed under this subunit:
- FZD7/SDC4: FZD7, SDC4 [SIGNOR]
- SDC4 x2 [PDB; PDB:1ejp, PDB:1ejq]
- SDCBP x2, SDC4 x2 [PDB; PDB:1ybo, PDB:8blv, PDB:1oby]